# Zur regulon

Organism: Prochlorococcus marinus str. MIT 9313
Source: RegPrecise 3
Regulator type: Transcription factor
Regulation mode: repressor
Size: 3 genes in 2 operons
Method: comparative genomics reconstruction; positions are relative to the first gene's start codon

Regulated operons:
- cce_1485-cce_1486. Site: ATGAGAATGATTCCCATTTTTAT at -111 (score 6). Genes: cce_1485 (PMT2202): Predicted Mn/Zn chelate ABC transporter, ATP-binding protein; cce_1486 (PMT2201): Predicted Mn/Zn chelate ABC transporter, permease protein.
- cce_1484. Site: ATAAAAATGGGAATCATTCTCAT at -34 (score 6). Genes: cce_1484 (PMT2203): Predicted Mn/Zn chelate ABC transporter, substrate-binding protein.

Biological process: Zinc homeostasis
Effector: Zinc ion, (Zn2+)
Regulator family: FUR
Regulator locus tag: PMT2208
Regulog: Zur - Cyanobacteria
